Pathway figure: Cooperating minimalist nanovaccine with PD-1 blockade for effective and feasible cancer immunotherapy
Paper: Cooperating minimalist nanovaccine with PD-1 blockade for effective and feasible cancer immunotherapy. Mingxia Jiang, et al. J Adv Res. 2022 Jan;35:49-60. PMC8721234, F1
Possible Mus musculus genes, matched automatically to the figure's text: Idc, Cd28, sc

Caption: The cancer immunotherapy strategy by cooperating PCO nanovaccine with aPD-1. PCO nanovaccine was subcutaneously (s.c.) injected into the mice. After uptake the PCO, immature DC (iDC) was stimulated into mature DC (mDC), and further presented the antigen-peptide to T cell for activating antigen-specific T cell. However, tumors could adopt PD-L1/PD-1 pathway to instigate T cell anergy, so aPD-1 was utilized via tail vein injection (i.v.) to block the immune escape and mediate T cell rejuvenation. By cooperating the “T cell induction” of PCO nanovaccine and the “T cell maintainance” of aPD-1, the immunotherapy efficiency would be synergistically enhanced.
